4,4',4''-(4-propyl-((1)H)-pyrazole-1,3,5-triyl) tris-phenol
Homo sapiens, Comparative Toxicogenomics Database, MeSH C486184

4,4',4''-(4-propyl-((1)H)-pyrazole-1,3,5-triyl) tris-phenol results in increased expression of mRNA:
- BCL2, PDCD4 (PMID 19264808)
- CCND1, MYC (PMID 20219890)
- DHCR24 (PMID 15585566)
- ESR2 (PMID 15207704)
- NRF1 (PMID 22105178)
- UGT2B15 (PMID 16690804)

4,4',4''-(4-propyl-((1)H)-pyrazole-1,3,5-triyl) tris-phenol results in decreased expression of mRNA:
- APOD, CYP1A1, ESR1 (PMID 26921789)
- HNF4A (PMID 23184660)
- LAMP3 (PMID 20678512)
- MIR21 (PMID 19264808)
- MIR30D (PMID 27481218)

4,4',4''-(4-propyl-((1)H)-pyrazole-1,3,5-triyl) tris-phenol results in increased expression of protein:
- BCL2, PTEN (PMID 19264808)
- DEK (PMID 23071688)
- SGK1 (PMID 38381479)
- STAR (PMID 30206973)

4,4',4''-(4-propyl-((1)H)-pyrazole-1,3,5-triyl) tris-phenol results in increased phosphorylation of protein:
- ESR1, HSF1 (PMID 31614463)

4,4',4''-(4-propyl-((1)H)-pyrazole-1,3,5-triyl) tris-phenol results in increased activity of protein:
- ESR1 (PMID 17935960)

Interactions in context:
- ESR2 protein affects the reaction [4,4',4''-(4-propyl-((1)H)-pyrazole-1,3,5-triyl) tris-phenol results in increased expression of BCL2 mRNA] (PMID 19264808)
- [4,4',4''-(4-propyl-((1)H)-pyrazole-1,3,5-triyl) tris-phenol co-treated with Cadmium Chloride] results in increased expression of CCND1 mRNA (PMID 20219890)
- 4,4',4''-(4-propyl-((1)H)-pyrazole-1,3,5-triyl) tris-phenol promotes the reaction [Poly I-C results in increased expression of CXCL8 protein] (PMID 30017638)
- [Lipopolysaccharides co-treated with 4,4',4''-(4-propyl-((1)H)-pyrazole-1,3,5-triyl) tris-phenol] results in increased secretion of CXCL8 protein (PMID 30445053)
- 4,4',4''-(4-propyl-((1)H)-pyrazole-1,3,5-triyl) tris-phenol binds to and results in increased activity of ESR1 protein (PMID 15207704, 15585566)
- [4,4',4''-(4-propyl-((1)H)-pyrazole-1,3,5-triyl) tris-phenol binds to and results in increased activity of ESR1 protein] which results in decreased abundance of Superoxides (PMID 18354059)
- 4,4',4''-(4-propyl-((1)H)-pyrazole-1,3,5-triyl) tris-phenol promotes the reaction [ESR1 protein binds to ESR1 protein] (PMID 36513145)
- [4,4',4''-(4-propyl-((1)H)-pyrazole-1,3,5-triyl) tris-phenol results in increased activity of ESR1 protein] which results in increased expression of IGFBP4 mRNA (PMID 12399409)
- 4,4',4''-(4-propyl-((1)H)-pyrazole-1,3,5-triyl) tris-phenol binds to and results in increased activity of ESR2 protein (PMID 24425189)
- 4,4',4''-(4-propyl-((1)H)-pyrazole-1,3,5-triyl) tris-phenol promotes the reaction [ESR2 protein binds to ESR2 protein] (PMID 36513145)
- ESR2 protein affects the reaction [4,4',4''-(4-propyl-((1)H)-pyrazole-1,3,5-triyl) tris-phenol results in increased expression of PDCD4 mRNA] (PMID 19264808)
- 4,4',4''-(4-propyl-((1)H)-pyrazole-1,3,5-triyl) tris-phenol promotes the reaction [Poly I-C results in increased expression of IL1B protein] (PMID 30017638)
- 4,4',4''-(4-propyl-((1)H)-pyrazole-1,3,5-triyl) tris-phenol promotes the reaction [Poly I-C results in increased expression of IL33 protein] (PMID 30017638)
- [Lipopolysaccharides co-treated with 4,4',4''-(4-propyl-((1)H)-pyrazole-1,3,5-triyl) tris-phenol] results in increased expression of IL33 protein (PMID 30445053)
- 4,4',4''-(4-propyl-((1)H)-pyrazole-1,3,5-triyl) tris-phenol promotes the reaction [Poly I-C results in increased expression of IL4 protein] (PMID 30017638)
- 4,4',4''-(4-propyl-((1)H)-pyrazole-1,3,5-triyl) tris-phenol inhibits the reaction [Glucose results in increased phosphorylation of MAPK1 protein] (PMID 20962025)
- Fulvestrant inhibits the reaction [4,4',4''-(4-propyl-((1)H)-pyrazole-1,3,5-triyl) tris-phenol inhibits the reaction [Glucose results in increased phosphorylation of MAPK1 protein]] (PMID 20962025)
- 4,4',4''-(4-propyl-((1)H)-pyrazole-1,3,5-triyl) tris-phenol inhibits the reaction [Glucose results in increased phosphorylation of MAPK3 protein] (PMID 20962025)
- Fulvestrant inhibits the reaction [4,4',4''-(4-propyl-((1)H)-pyrazole-1,3,5-triyl) tris-phenol inhibits the reaction [Glucose results in increased phosphorylation of MAPK3 protein]] (PMID 20962025)
- [4,4',4''-(4-propyl-((1)H)-pyrazole-1,3,5-triyl) tris-phenol co-treated with Cadmium Chloride] results in increased expression of MYC mRNA (PMID 20219890)
- 2,3-bis(4-hydroxyphenyl)-propionitrile inhibits the reaction [4,4',4''-(4-propyl-((1)H)-pyrazole-1,3,5-triyl) tris-phenol inhibits the reaction [Glucose results in decreased expression of SOD2 protein]] (PMID 20962025)
- 4,4',4''-(4-propyl-((1)H)-pyrazole-1,3,5-triyl) tris-phenol inhibits the reaction [Glucose results in decreased expression of and results in decreased activity of SOD2 protein] (PMID 20962025)
- Fulvestrant inhibits the reaction [4,4',4''-(4-propyl-((1)H)-pyrazole-1,3,5-triyl) tris-phenol inhibits the reaction [Glucose results in decreased expression of and results in decreased activity of SOD2 protein]] (PMID 20962025)
- 4,4',4''-(4-propyl-((1)H)-pyrazole-1,3,5-triyl) tris-phenol promotes the reaction [Poly I-C results in increased expression of TNF protein] (PMID 30017638)
- [Lipopolysaccharides co-treated with 4,4',4''-(4-propyl-((1)H)-pyrazole-1,3,5-triyl) tris-phenol] results in increased secretion of TNF protein (PMID 30445053)
- 4,4',4''-(4-propyl-((1)H)-pyrazole-1,3,5-triyl) tris-phenol promotes the reaction [Poly I-C results in increased expression of TSLP protein] (PMID 30017638)

Effects on cell and tissue processes:
- 1-(4-(6-bromobenzo(1,3)dioxol-5-yl)-3a,4,5,9b-tetrahydro-3H-cyclopenta(c)quinolin-8-yl)ethanone inhibits the reaction [4,4',4''-(4-propyl-((1)H)-pyrazole-1,3,5-triyl) tris-phenol results in increased cell population proliferation], in MCF-7 Cells (PMID 27026707)
- 2,3-bis(4-hydroxyphenyl)-propionitrile inhibits the reaction [4,4',4''-(4-propyl-((1)H)-pyrazole-1,3,5-triyl) tris-phenol inhibits the reaction [Glucose results in increased cell population proliferation]], in Aorta, Muscle, Smooth, Vascular, Cells, Cultured (PMID 20962025)
- 4,4',4''-(4-propyl-((1)H)-pyrazole-1,3,5-triyl) tris-phenol inhibits the reaction [Glucose results in increased cell population proliferation], in Aorta, Muscle, Smooth, Vascular, Cells, Cultured (PMID 20962025)
- 4,4',4''-(4-propyl-((1)H)-pyrazole-1,3,5-triyl) tris-phenol results in increased cell population proliferation, in MCF-7 Cells (PMID 27026707)
- Fulvestrant inhibits the reaction [4,4',4''-(4-propyl-((1)H)-pyrazole-1,3,5-triyl) tris-phenol inhibits the reaction [Glucose results in increased cell population proliferation]], in Aorta, Muscle, Smooth, Vascular, Cells, Cultured (PMID 20962025)
- 2,3-bis(4-hydroxyphenyl)-propionitrile inhibits the reaction [4,4',4''-(4-propyl-((1)H)-pyrazole-1,3,5-triyl) tris-phenol inhibits the reaction [Glucose results in increased hydrogen peroxide biosynthetic process]], in Aorta, Muscle, Smooth, Vascular, Cells, Cultured (PMID 20962025)
- 4,4',4''-(4-propyl-((1)H)-pyrazole-1,3,5-triyl) tris-phenol inhibits the reaction [Glucose results in increased hydrogen peroxide biosynthetic process], in Aorta, Muscle, Smooth, Vascular, Cells, Cultured (PMID 20962025)
- Fulvestrant inhibits the reaction [4,4',4''-(4-propyl-((1)H)-pyrazole-1,3,5-triyl) tris-phenol inhibits the reaction [Glucose results in increased hydrogen peroxide biosynthetic process]], in Aorta, Muscle, Smooth, Vascular, Cells, Cultured (PMID 20962025)
- 4,4',4''-(4-propyl-((1)H)-pyrazole-1,3,5-triyl) tris-phenol results in increased intracellular estrogen receptor signaling pathway, in MCF-7 Cells (PMID 36513145)
- 4,4',4''-(4-propyl-((1)H)-pyrazole-1,3,5-triyl) tris-phenol results in increased positive regulation of cell population proliferation, in MCF-7 Cells (PMID 38381479)
- SGK1 protein promotes the reaction [4,4',4''-(4-propyl-((1)H)-pyrazole-1,3,5-triyl) tris-phenol results in increased positive regulation of cell population proliferation], in MCF-7 Cells (PMID 38381479)
- 4,4',4''-(4-propyl-((1)H)-pyrazole-1,3,5-triyl) tris-phenol results in increased positive regulation of intracellular estrogen receptor signaling pathway, in Ovary, Cell Line, Tumor (PMID 26139245)
- 4,4',4''-(4-propyl-((1)H)-pyrazole-1,3,5-triyl) tris-phenol results in increased positive regulation of intracellular estrogen receptor signaling pathway, in Mammary Glands, Human, Cell Line, Tumor (PMID 27473340)
- 2,3-bis(4-hydroxyphenyl)-propionitrile inhibits the reaction [4,4',4''-(4-propyl-((1)H)-pyrazole-1,3,5-triyl) tris-phenol inhibits the reaction [Glucose results in increased reactive oxygen species biosynthetic process]], in Aorta, Muscle, Smooth, Vascular, Cells, Cultured (PMID 20962025)
- 4,4',4''-(4-propyl-((1)H)-pyrazole-1,3,5-triyl) tris-phenol inhibits the reaction [Glucose results in increased reactive oxygen species biosynthetic process], in Aorta, Muscle, Smooth, Vascular, Cells, Cultured (PMID 20962025)
- Fulvestrant inhibits the reaction [4,4',4''-(4-propyl-((1)H)-pyrazole-1,3,5-triyl) tris-phenol inhibits the reaction [Glucose results in increased reactive oxygen species biosynthetic process]], in Aorta, Muscle, Smooth, Vascular, Cells, Cultured (PMID 20962025)
